RHEA:64316: 2 dihydrogeodin + O2 + 2 H(+) = 2 (+)-geodin + 2 H2O

Participants:
- 2 x dihydrogeodin [dihydrogeodin(2−)]: CHEBI:150012; formula C17H12Cl2O7, charge -2; SMILES COC(=O)c1cc(O)cc(OC)c1C(=O)c1c([O-])c(Cl)c(C)c(Cl)c1[O-]
- 2 x H(+) [hydron]: CHEBI:15378; formula H, charge 1; SMILES [H+]
- O2 [dioxygen]: CHEBI:15379; formula O2, charge 0; SMILES O=O
- 2 x (+)-geodin [(+)-geodin(1−)]: CHEBI:150868; formula C17H11Cl2O7, charge -1; SMILES COC(=O)C1=CC(=O)C=C(OC)[C@]12Oc1c(Cl)c(C)c(Cl)c([O-])c1C2=O
- 2 x H2O [water]: CHEBI:15377; formula H2O, charge 0; SMILES O
Reaction SMILES (left to right): COC(=O)C1=CC(O)=CC(OC)=C1C(=O)C1=C([O-])C(Cl)=C(C)C(Cl)=C1[O-].COC(=O)C1=CC(O)=CC(OC)=C1C(=O)C1=C([O-])C(Cl)=C(C)C(Cl)=C1[O-].O=O.[H+].[H+]>>COC(=O)C1=CC(=O)C=C(OC)[C@]12OC1=C(C2=O)C([O-])=C(Cl)C(C)=C1Cl.COC(=O)C1=CC(=O)C=C(OC)[C@]12OC1=C(C2=O)C([O-])=C(Cl)C(C)=C1Cl.[H]O[H].[H]O[H]
Status: approved, chemically balanced.

Enzymes curated in Swiss-Prot (1 proteins, 1 organisms):
- Aspergillus terreus (strain NIH 2624 / FGSC A1156): gedJ, Dihydrogeodin oxidase (Q0CCX6; physiological direction left-to-right; experimental; PMID:7665560)

Literature: PMID:3032923, PMID:7665560
